Regulon: Fur regulon
Species: Stenotrophomonas maltophilia K279a
Database: RegPrecise 3
Biological process: Iron homeostasis
Effector: Iron ion, (Fe2+)
Regulator family: FUR
Regulator locus tag: Smlt1986
Regulog: Fur - Xanthomonadales
Regulator type: Transcription factor
Regulation mode: repressor (activator)
Size: 39 genes in 17 operons
Method: comparative genomics reconstruction; positions are relative to the first gene's start codon

Regulated operons:
Operon fpvA
  Site: TGTTAAGAATTATTTACATTT at -136 (score 4.5)
  fpvA (Smlt1233): Putative receptor for Fe(III)-coprogen, Fe(III)-ferrioxamine B and Fe(III)-rhodotrulic acid, TonB-dependent
Operon fecI4-fecR4-fecA4-Smlt2938-Smlt2939
  Site: GGATGCAAATGATTCTCTTTT at -87 (score 4.6)
  fecI4 (Smlt2935): putative ECF-family sigma factor for iron metabolism
  fecR4 (Smlt2936): putative transcriptional regulatory FecR iron transport regulator family protein
  fecA4 (Smlt2937): putative TonB dependent receptor protein
  Smlt2938: putative iron regulated lipoprotein
  Smlt2939: putative TonB-like protein
Operon fecI-fecR-fecA
  Site: TAATGGGAATCATTCGCATTA at -28 (score 5.8)
  fecI (Smlt2848): Putative RNA polymerase sigma factor for iron metabolism
  fecR (Smlt2849): Putative transmembrane FecR family iron uptake regulator protein
  fecA (Smlt2850): putative TonB dependent extracellular heme-binding protein
Operon fpr
  Site: CAATGAGAACCCATCTCATTT at -61 (score 5.5)
  fpr (Smlt3227): Ferredoxin--NADP(+) reductase (EC 1.18.1.2)
Operon feoA-feoB-XF0934
  Site: AATCGAGAACCATTTACATCC at -38 (score 4.5)
  feoA (Smlt2210): Ferrous iron transport protein A
  feoB (Smlt2211): Ferrous iron transport protein B
  XF0934 (Smlt2212): conserved hypothetical protein
Operon fhuE
  Site: AAATAGGAATAGTTCGTATTA at -94 (score 4.8)
  fhuE (Smlt3999): Putative TonB-dependent receptor for Fe(III)-coprogen, Fe(III)-ferrioxamine B and Fe(III)-rhodotrulic acid, TonB-dependent
Operon Smlt1145-bfrA
  Sites: TTTTGGCAATCATTCTCATTT at -99 (score 5.3); AACGGCTAACAGCTCTCATTA at -76 (score 4.1)
  Smlt1145: putative transmembrane protein
  bfrA (Smlt1144c): putative exogenous ferric siderophore receptor, TonB-dependent
Operon fecI2-fecR2-fecA2
  Site: AAACGCGAACGGTTCCCATTA at -86 (score 5.4)
  fecI2 (Smlt2664): putative RNA polymerase sigma factor for iron metabolism
  fecR2 (Smlt2665): putative iron uptake transcriptional regulator protein
  fecA2 (Smlt2666): putative TonB-dependent ferric siderophore receptor
Operon hemP-hemR-XAC0824
  Sites: AATTGAGAATGGTTGTTGATT at -69 (score 5.1); AACTGAGAATCATTATCATTT at -45 (score 6.1)
  hemP (Smlt0794): Hemin uptake protein HemP
  hemR (Smlt0795): Hemin uptake system outer membrane receptor, TonB-dependent
  XAC0824 (Smlt0796): Hemin transport protein
Operon bfd-bfr
  Sites: CAATGCGCACGATTCGCGTTC at -81 (score 4.2); GATTGACAACCATTCTCGTTT at -73 (score 5.4)
  bfd (Smlt4298): Bacterioferritin-associated ferredoxin
  bfr (Smlt4297): Bacterioferritin
Operon pepSY-COG3656
  Site: AATTGCGAGCTATTCTCATCA at -85 (score 4.6)
  pepSY (Smlt1142): putative transmembrane PepSY family protein
  COG3656 (Smlt1141): Predicted periplasmic protein
Operon Smlt1149-fhuA-XAC2943-piuC
  Site: ATATGCGAATCATTATCGTTG at -66 (score 5.1)
  Smlt1149: hypothetical protein
  fhuA (Smlt1148): Ferrichrome-iron receptor, TonB-dependent
  XAC2943 (Smlt1147): FOG: TPR repeat, SEL1 subfamily
  piuC (Smlt1146): Iron-uptake factor PiuC
Operon fecI3-fecR3-fecA3
  Site: GAACGTGACTGATTCTCATTA at -69 (score 5.1)
  fecI3 (Smlt3900): putative RNA polymerase ECF sigma factor for iron metabolism
  fecR3 (Smlt3899): putative transmembrane FecR sensor protein
  fecA3 (Smlt3898): putative extracellular heme-binding protein, TonB-dependent
Operon COG4771
  Site: AATCAGCAATAATTCTCATTT at 4 (score 5)
  COG4771 (Smlt2858): Outer membrane receptor for ferrienterochelin, TonB-dependent
Operon XAC0271-pepSY-XAC0269
  Site: AAATGCGAATGCCTATCATTT at -126 (score 5.6)
  XAC0271 (Smlt1567): Putative iron uptake protein
  pepSY (Smlt1566): putative transmembrane PepSY domain protein
  XAC0269 (Smlt1565): Putative iron uptake protein
Operon fhuA
  Site: AAATGCTAATCTTTCTCATTT at -42 (score 5.9)
  fhuA (Smlt3022): Outer membrane receptor proteins, mostly Fe transport, TonB-dependent
Operon pfeA
  Site: ATTTGAGAATCACTCGCATTG at -142 (score 4.8)
  pfeA (Smlt1426): Outer membrane receptor for ferrienterochelin, TonB-dependent
